Organism: Penicillium paxilli

Member: Terpene cyclase paxA, gene paxA, UniProt E3UBL5, EC 5.4.99.-
  Location: Membrane; Multi-pass membrane protein
  Function: Terpene cyclase; part of the gene cluster that mediates the biosynthesis of paxilline, a mycotoxin that acts as an inhibitor of mammalian maxi-K channels (PubMed:11169115, PubMed:23949005, PubMed:40308950). Within the pathway, paxA catalyzes tetrahydropyran (THP) ring formation and converts the 30,40-epoxyemindole SB intermediate into paspaline (PubMed:40308950). PaxG, the geranylgeranyl diphosphate (GGPP) synthase, catalyzes the first step in paxilline biosynthesis. Condensation of indole-3-glycerol phosphate with GGPP by paxC then forms 3-geranylgeranylindole (3-GGI). The FAD-dependent monooxygenase paxM performs epoxidation of 3-GGI to yield 13,14-epoxy-3-GGI. The terpene cyclase paxB then produces emindole SB via cyclization of 13,14-epoxy-3-GGI which is further epoxidated by paxM to yield 30,40-epoxyemindole SB. The terpene cyclase paxA then catalyzes tetrahydropyran (THP) ring formation to form paspaline. Paspaline is subsequently converted to 13-desoxypaxilline by paxP, the latter being then converted to paxilline by paxQ. Finally paxilline can be mono- and di-prenylated by paxD (Probable).
  Evidence for the pathway: experimental (PMID:23949005, PMID:40308950)
Member: Terpene cyclase paxB, gene paxB, UniProt E3UBL6, EC 4.2.3.-
  Location: Membrane; Multi-pass membrane protein
  Function: Terpene cyclase; part of the gene cluster that mediates the biosynthesis of paxilline, a mycotoxin that acts as an inhibitor of mammalian maxi-K channels (PubMed:11169115, PubMed:16494875, PubMed:23311903, PubMed:23949005, PubMed:40308950). Within the pathway, paxB catalyzes the cyclization of 13,14-epoxy-3-GGI to produce the emindole SB intermediate (PubMed:23311903, PubMed:40308950). PaxG, the geranylgeranyl diphosphate (GGPP) synthase, catalyzes the first step in paxilline biosynthesis. Condensation of indole-3-glycerol phosphate with GGPP by paxC then forms 3-geranylgeranylindole (3-GGI). The FAD-dependent monooxygenase paxM performs epoxidation of 3-GGI to yield 13,14-epoxy-3-GGI. The terpene cyclase paxB then produces emindole SB via cyclization of 13,14-epoxy-3-GGI which is further epoxidated by paxM to yield 30,40-epoxyemindole SB. The terpene cyclase paxA then catalyzes tetrahydropyran (THP) ring formation to form paspaline. Paspaline is subsequently converted to 13-desoxypaxilline by paxP, the latter being then converted to paxilline by paxQ. Finally paxilline can be mono- and di-prenylated by paxD (Probable).
  Evidence for the pathway: experimental (PMID:23311903, PMID:40308950)
Member: Prenyl transferase paxC, gene paxC, UniProt Q9C448, EC 2.5.1.-
  Function: Prenyl transferase; part of the gene cluster that mediates the biosynthesis of paxalline, a mycotoxin that acts as an inhibitor of mammalian maxi-K channels (PubMed:11169115, PubMed:16494875, PubMed:23311903, PubMed:23949005). Within the pathway, paxC is responsible of the condensation of indole-3-glycerol phosphate with geranylgeranyl diphosphate (GGPP) to produce 3-geranylgeranylindole (3-GGI) (PubMed:23311903). PaxG, the geranylgeranyl diphosphate (GGPP) synthase, catalyzes the first step in paxilline biosynthesis. Condensation of indole-3-glycerol phosphate with GGPP by paxC then forms 3-geranylgeranylindole (3-GGI). The FAD-dependent monooxygenase paxM performs epoxidation of 3-GGI to yield 13,14-epoxy-3-GGI. The terpene cyclase paxB then produces emindole SB via cyclization of 13,14-epoxy-3-GGI which is further epoxidated by paxM to yield 30,40-epoxyemindole SB. The terpene cyclase paxA then catalyzes tetrahydropyran (THP) ring formation to form paspaline. Paspaline is subsequently converted to 13-desoxypaxilline by paxP, the latter being then converted to paxilline by paxQ. Finally paxilline can be mono- and di-prenylated by paxD (Probable).
  Evidence for the pathway: experimental (PMID:23311903, PMID:23949005)
Member: Indole diterpene prenyltransferase paxD, gene paxD, UniProt Q9C451, EC 2.5.1.-
  Function: Indole diterpene prenyltransferase; part of the gene cluster that mediates the biosynthesis of paxilline, a mycotoxin that acts as an inhibitor of mammalian maxi-K channels (PubMed:11169115, PubMed:23525886, PubMed:23949005, PubMed:24038699). Within the pathway, paxD performs the two last steps by catalyzing successive prenylations of positions 21 and 22 of paxilline (PubMed:23525886, PubMed:24038699). PaxG, the geranylgeranyl diphosphate (GGPP) synthase, catalyzes the first step in paxilline biosynthesis. Condensation of indole-3-glycerol phosphate with GGPP by paxC then forms 3-geranylgeranylindole (3-GGI). The FAD-dependent monooxygenase paxM performs epoxidation of 3-GGI to yield 13,14-epoxy-3-GGI. The terpene cyclase paxB then produces emindole SB via cyclization of 13,14-epoxy-3-GGI which is further epoxidated by paxM to yield 30,40-epoxyemindole SB. The terpene cyclase paxA then catalyzes tetrahydropyran (THP) ring formation to form paspaline. Paspaline is subsequently converted to 13-desoxypaxilline by paxP, the latter being then converted to paxilline by paxQ. Finally paxilline can be mono- and di-prenylated by paxD (Probable).
  Evidence for the pathway: experimental (PMID:23525886, PMID:24038699)
Member: Geranylgeranyl pyrophosphate synthase paxG, gene paxG, UniProt Q9C446, EC 2.5.1.-, 2.5.1.1, 2.5.1.29, 2.5.1.10
  isopentenyl diphosphate + dimethylallyl diphosphate = (2E)-geranyl diphosphate + diphosphate [RHEA:22408]
  isopentenyl diphosphate + (2E)-geranyl diphosphate = (2E,6E)-farnesyl diphosphate + diphosphate [RHEA:19361]
  isopentenyl diphosphate + (2E,6E)-farnesyl diphosphate = (2E,6E,10E)-geranylgeranyl diphosphate + diphosphate [RHEA:17653]
  Cofactors: Mg(2+)
  Location: Peroxisome
  Evidence for the pathway: experimental (PMID:11169115, PMID:23311903, PMID:23949005)
Member: FAD-dependent monooxygenase paxM, gene paxM, UniProt Q9C447, EC 1.-.-.-
  Cofactors: FAD
  Location: Membrane; Multi-pass membrane protein
  Function: FAD-dependent monooxygenase; part of the gene cluster that mediates the biosynthesis of paxilline, a mycotoxin that acts as an inhibitor of mammalian maxi-K channels (PubMed:11169115, PubMed:16494875, PubMed:23311903, PubMed:23949005, PubMed:40308950). Within the pathway, paxM catalyzes two epodixation steps, the first one converting 3-geranylgeranylindole (3-GGI) into 13,14-epoxy-3-GGI and the second one converting emindole SB into 30,40-epoxyemindole SB (PubMed:23311903, PubMed:40308950). PaxG, the geranylgeranyl diphosphate (GGPP) synthase, catalyzes the first step in paxilline biosynthesis. Condensation of indole-3-glycerol phosphate with GGPP by paxC then forms 3-geranylgeranylindole (3-GGI). The FAD-dependent monooxygenase paxM performs epoxidation of 3-GGI to yield 13,14-epoxy-3-GGI. The terpene cyclase paxB then produces emindole SB via cyclization of 13,14-epoxy-3-GGI which is further epoxidated by paxM to yield 30,40-epoxyemindole SB. The terpene cyclase paxA then catalyzes tetrahydropyran (THP) ring formation to form paspaline. Paspaline is subsequently converted to 13-desoxypaxilline by paxP, the latter being then converted to paxilline by paxQ. Finally paxilline can be mono- and di-prenylated by paxD (Probable).
  Evidence for the pathway: experimental (PMID:23311903, PMID:23949005, PMID:40308950)
Member: Cytochrome P450 monooxygenase paxP, gene paxP, UniProt Q9C449, EC 1.-.-.-
  Cofactors: heme
  Location: Membrane; Single-pass membrane protein
  Function: Cytochrome P450 monooxygenase; part of the ATM2 gene cluster that mediates the biosynthesis of paxilline, a mycotoxin that acts as an inhibitor of mammalian maxi-K channels (PubMed:11169115, PubMed:12884010, PubMed:17428785, PubMed:23311903, PubMed:23949005). Within the pathway, paxP is able to catalyze multiple oxidation steps both at a single carbon atom and at different carbon atoms involving removal of the C-30 methyl group followed by C-10 oxidation to convert paspaline into 13-desoxypaxilline (PubMed:17428785, PubMed:23311903). PaxP can also utilize beta-paxitriol and alpha-PC-M6 as substrates to convert both into paxilline (PubMed:17428785). PaxG, the geranylgeranyl diphosphate (GGPP) synthase, catalyzes the first step in paxilline biosynthesis. Condensation of indole-3-glycerol phosphate with GGPP by paxC then forms 3-geranylgeranylindole (3-GGI). The FAD-dependent monooxygenase paxM performs epoxidation of 3-GGI to yield 13,14-epoxy-3-GGI. The terpene cyclase paxB then produces emindole SB via cyclization of 13,14-epoxy-3-GGI which is further epoxidated by paxM to yield 30,40-epoxyemindole SB. The terpene cyclase paxA then catalyzes tetrahydropyran (THP) ring formation to form paspaline. Paspaline is subsequently converted to 13-desoxypaxilline by paxP, the latter being then converted to paxilline by paxQ. Finally paxilline can be mono- and di-prenylated by paxD (Probable).
  Evidence for the pathway: experimental (PMID:17428785, PMID:23311903, PMID:23949005)
Member: Cytochrome P450 monooxygenase paxQ, gene paxQ, UniProt Q9C450, EC 1.-.-.-
  Cofactors: heme
  Location: Membrane; Multi-pass membrane protein
  Function: Cytochrome P450 monooxygenase; part of the gene cluster that mediates the biosynthesis of paxilline, a mycotoxin that acts as an inhibitor of mammalian maxi-K channels (PubMed:11169115, PubMed:12884010, PubMed:17428785, PubMed:23311903, PubMed:23949005). Within the pathway, paxQ catalyzes the oxidation of 13-desoxypaxilline to yield paxilline (PubMed:17428785, PubMed:23311903). PaxQ can also utilize beta-paxitriol and alpha-PC-M6 as substrates to convert both into alpha-paxitriol (PubMed:17428785). PaxP can also utilize beta-paxitriol and alpha-PC-M6 as substrates to convert them to paxilline (PubMed:17428785). PaxG, the geranylgeranyl diphosphate (GGPP) synthase, catalyzes the first step in paxilline biosynthesis. Condensation of indole-3-glycerol phosphate with GGPP by paxC then forms 3-geranylgeranylindole (3-GGI). The FAD-dependent monooxygenase paxM performs epoxidation of 3-GGI to yield 13,14-epoxy-3-GGI. The terpene cyclase paxB then produces emindole SB via cyclization of 13,14-epoxy-3-GGI which is further epoxidated by paxM to yield 30,40-epoxyemindole SB. The terpene cyclase paxA then catalyzes tetrahydropyran (THP) ring formation to form paspaline. Paspaline is subsequently converted to 13-desoxypaxilline by paxP, the latter being then converted to paxilline by paxQ. Finally paxilline can be mono- and di-prenylated by paxD (Probable).
  Evidence for the pathway: experimental (PMID:17428785, PMID:23311903)

Pathway: Mycotoxin biosynthesis in Penicillium paxilli.
